MNXR137700: Uranyl Reductase

Reaction: menaquinone-7 [side 1] + Uranium dioxide [side 2] = Uranyl [side 2] + menaquinol-7 [side 1]
Not balanced or not checked. Transport between compartments.

The same reaction in each source database:
- ModelSEED rxn13754 (Uranyl Reductase; URNR3): mql7 [outside] + Uranyl [inside] = 2 H+ [inside] + Menaquinone 7 [outside] + Uranium dioxide [inside]
